Relations of Homo sapiens SAMD8 in HumanCyc, through Pathway Commons
The pairs below are inferred automatically from reactions and complexes. Any citations are for those, not for the pair itself.

SAMD8 catalyses a step that follows the step catalysed by CEPT1 [PMID 10191259]; CHPT1; ENPP7; LPCAT1; LPCAT2; LPCAT3; LPCAT4; SMPD1; SMPD2; SMPD3; SMPD4 [PMID 16517606].
SAMD8 catalyses a step that precedes the step catalysed by ABCB1 [PMID 8898203]; AGK; CEPT1 [PMID 10191259, 10893425, 12216837, 12221122, 17132865, 19506037 and 2 more]; DAGLA [PMID 14610053]; DAGLB [PMID 14610053]; DGAT1 [PMID 9756920, 11481335, 14521909, 15671038, 19506037, 28120887 and 1 more]; DGAT2 [PMID 9756920, 11481335, 14521909, 15671038, 19506037, 28120887 and 1 more]; DGKA; DGKB; DGKD; DGKE; DGKG; DGKH; DGKI; DGKK; DGKQ; DGKZ; ENPP7; LIPE [PMID 8812477]; MOGAT1; MOGAT3; SELENOI [PMID 10191259, 10893425, 12216837, 12221122, 17132865, 19506037 and 2 more]; SMPD1; SMPD2; SMPD3.
SAMD8 catalyses a step that precedes the step catalysed by SMPD4 [PMID 16517606].
SAMD8 controls consumption of 1,2-diacyl-sn-glycero-3-phosphocholine(1+); ceramide.
SAMD8 controls production of 1,2-diacyl-sn-glycerol [PMID 19506037, 28120887, 31067435]; sphingomyelin d18:1(1+).